Pathway: L-serine biosynthesis
Organism: Hydrogenobacter thermophilus (strain DSM 6534 / IAM 12695 / TK-6)

Class: Amino-acid biosynthesis

Sub-pathway: L-serine from 3-phospho-D-glycerate
Step 3 of 3: Phosphoserine phosphatase 1, gene pspA (HTH_0103), UniProt D3DFG8, EC 3.1.3.3
  O-phospho-L-serine + H2O = L-serine + phosphate [RHEA:21208] PMID:22337887
  O-phospho-D-serine + H2O = D-serine + phosphate [RHEA:24873] PMID:22337887
  Regulation: Activity is not inhibited by EDTA in vitro, nor enhanced by the addition of Mg(2+).
  Evidence for the pathway: experimental (PMID:22337887)
Step 3 of 3: Putative phosphoserine phosphatase 2, gene pspB (HTH_0183), UniProt D3DFP8, EC 3.1.3.3
  O-phospho-L-serine + H2O = L-serine + phosphate [RHEA:21208]
  O-phospho-D-serine + H2O = D-serine + phosphate [RHEA:24873]
  Regulation: Activity is not inhibited by EDTA in vitro, nor enhanced by the addition of Mg(2+).
  Evidence for the pathway: experimental (PMID:22337887)
